RHEA:59660: D-cellotetraose + O2 = D-cellotetraono-1,5-lactone + H2O2

Left side:
- D-cellotetraose [cellotetraose]: CHEBI:62974; formula C24H42O21, charge 0; SMILES OC[C@H]1O[C@@H](O[C@H]2[C@H](O)[C@@H](O)[C@H](O[C@H]3[C@H](O)[C@@H](O)[C@H](O[C@H]4[C@H](O)[C@@H](O)C(O)O[C@@H]4CO)O[C@@H]3CO)O[C@@H]2CO)[C@H](O)[C@@H](O)[C@@H]1O
- O2 [dioxygen]: CHEBI:15379; formula O2, charge 0; SMILES O=O
Right side:
- D-cellotetraono-1,5-lactone: CHEBI:143172; formula C24H40O21, charge 0; SMILES O=C1O[C@H](CO)[C@@H](O[C@@H]2O[C@H](CO)[C@@H](O[C@@H]3O[C@H](CO)[C@@H](O[C@@H]4O[C@H](CO)[C@@H](O)[C@H](O)[C@H]4O)[C@H](O)[C@H]3O)[C@H](O)[C@H]2O)[C@H](O)[C@H]1O
- H2O2 [hydrogen peroxide]: CHEBI:16240; formula H2O2, charge 0; SMILES OO
Reaction SMILES (left to right): OC[C@H]1O[C@@H](O[C@H]2[C@H](O)[C@@H](O)[C@H](O[C@H]3[C@H](O)[C@@H](O)[C@H](O[C@H]4[C@H](O)[C@@H](O)C(O)O[C@@H]4CO)O[C@@H]3CO)O[C@@H]2CO)[C@H](O)[C@@H](O)[C@@H]1O.O=O>>O=C1O[C@H](CO)[C@@H](O[C@@H]2O[C@H](CO)[C@@H](O[C@@H]3O[C@H](CO)[C@@H](O[C@@H]4O[C@H](CO)[C@@H](O)[C@H](O)[C@H]4O)[C@H](O)[C@H]3O)[C@H](O)[C@H]2O)[C@H](O)[C@H]1O.[H]OO[H]
Status: approved, chemically balanced.

Enzymes curated in Swiss-Prot (1 proteins, 1 organisms):
- Sarocladium strictum (Black bundle disease fungus) (Acremonium strictum): gluO, Glucooligosaccharide oxidase (Q6PW77; experimental; PMID:16332885)

Literature: PMID:16332885
